SLC30 zinc transporter family
Organism: Homo sapiens
Source: scConnect, family

Members (10):
- SLC30A1, SLC30A10, SLC30A2, SLC30A3, SLC30A4, SLC30A5, SLC30A6, SLC30A7, SLC30A8, SLC30A9